EC 5.3.99.6: allene-oxide cyclase (BRENDA) (part 1 of 2)
KEGG pathways: Biosynthesis of secondary metabolites; alpha-Linolenic acid metabolism
MetaCyc pathways: jasmonic acid biosynthesis

Protein:
- Zea mays, Glycine max, Solanum tuberosum, Arabidopsis thaliana, Physcomitrium patens, Artemisia annua, Gossypium herbaceum, Gossypium raimondii, Marchantia polymorpha, Oryza sativa, Triticum aestivum, Solanum lycopersicum, Lotus japonicus [Hamberg 1988, Simpson 1995, Hamberg 1990, Cenzano 2007, Hofmann 2006, Cho 2011, Stumpe 2010, Hashimoto 2011, Lu 2011, Lu 2014, Naor 2018, Wang 2014, Yamamoto 2015, Fang 2016, Zhao 2014, Koeduka 2015, Zdyb 2018]
- L., cucumber; Cucumis sativus [Hamberg 1990]
- L., eggplant; Solanum melongena [Hamberg 1990]
- L., lettuce; Lactuca sativa [Hamberg 1990]
- L., tomato, low activity; Solanum lycopersicum [Hamberg 1990]
- L., yellow onion, low activity; Allium cepa [Hamberg 1990]
- cultivar Allure; Avena sativa [Grechkin 2018]
- cultivar Hai7124; Gossypium barbadense [Wang 2014]
- cultivar Kazan Jubilee; Triticum aestivum [Grechkin 2018]
- cultivar Luhua 14; Arachis hypogaea [Liu 2015]
- cultivar Moench; Sorghum bicolor subsp. drummondii [Grechkin 2018]
- cultivar Renar; Oryza sativa [Grechkin 2018]
- cultivar Svyatich; Hordeum vulgare [Grechkin 2018]
- cultivar Tatar red; Panicum miliaceum [Grechkin 2018]
- cultivar technicum; chinese Sorghum, cultivar Cream; Sorghum bicolor [Grechkin 2018]
- cv. Lukullus; Solanum lycopersicum [Miersch 2004]
- induction of enzyme, lipoxygenase and allene oxide synthase, by treatment with theobroxide both under short day and long day conditions. Biphasic activation of enzyme by theobroxide, first level of activation together with elevated levels of jasmonic acid is observed within 30 min after treatment; Ipomoea nil [Kong 2005]
- isoform CYP74C3, a multifunctional enzyme synthesizing allene oxide and catalyzing its hydrolysis and cyclization; Solanum lycopersicum [Grechkin 2008]
- potato; Solanum tuberosum [Hamberg 1990]
- pumpkin; Cucurbita pepo [Hamberg 1990]
- spinach; Spinacia oleracea [Hamberg 1990]
- subsp. japonica, cultivar Nihonmasari; Oryza sativa [Hazman 2015]
- var. capitata, white cabbage; Brassica oleracea [Hamberg 1990]
- A0A075C530 (cultivar TM-1); Gossypium hirsutum [Wang 2014]
- Aoc (A9UKW1); Camptotheca acuminata [Pi 2008, Pi 2009]
- AOC (F1DRC0) (cultivar Longjing43); Camellia sinensis [Wang 2016]
- AOC (Q2PP43); Ipomoea nil [Kong 2009]
- aoc (Q711R0); Hordeum vulgare [Maucher 2004]
- AOC (Q75KD7) (cultivar Nakdong); Oryza sativa Japonica Group [Yoeun 2018]
- aoc (Q8GS38), aoc2 (Q8H0N6) (aoc (Q8GS38): isozyme AOC1; isozyme AOC1; aoc2 (Q8H0N6): isozyme AOC2; isozyme AOC2); Physcomitrium patens [Neumann 2012]
- AOC (Q8L6H4); Oryza sativa [Yara 2008]
- AOC (Q8L6H4) (cv. Nihonmasari); Oryza sativa [Riemann 2013]
- AOC2 (Q9LS02) (isoform AOC2); Arabidopsis thaliana [otto 2016]
- AOC4 (Q93ZC5), AOC3 (Q9LS01), AOC2 (Q9LS02), AOC1 (Q9LS03) (AOC4 (Q93ZC5): isoforms AOC4; AOC3 (Q9LS01): isoform AOC3; AOC2 (Q9LS02): isoforms AOC2; AOC1 (Q9LS03): isoforms AOC1); Arabidopsis thaliana [Schaller 2008]
- AOS (U5YTX9); Cucumis sativus [Toporkova 2018]
- D2D954; Jatropha curcas [Liu 2010]
- MTR_1g021652 (Q7X9B4); Medicago truncatula [Toporkova 2018]
- Q8H1X5 (together with 13-lipoxygenase LOX H3 and allene oxide synthase, allene oxide cyclase protein accumulates upon wounding); Solanum tuberosum [Farmaki 2007]

Reaction and mechanism:
- (9Z)-(13S)-12,13-epoxyoctadeca-9,11,15-trienoate = (15Z)-12-oxophyto-10,15-dienoate (catalytic mechanism of AOC isozymes: (1) a resting state of the apo enzyme with a closed conformation, (2) a first shallow binding mode, followed by (3) a tight binding of the substrate accompanied by conformational changes in the binding pocket, and (4) initiation of the catalytic cycle by opening of the epoxide ring. Cyclization of the allene oxide seems to be initiated by one particular Glu residue in the active site of AOC that leads to an opening of the epoxy ring, conformational changes, and a concerted pericyclic ring closure); Physcomitrium patens [Neumann 2012]
- (9Z)-(13S)-12,13-epoxyoctadeca-9,11,15-trienoate = (15Z)-12-oxophyto-10,15-dienoate (reaction is promoted by anchimeric assistance through a conserved Glu residue. The transition state with a pentadienyl carbocation and an oxyanion is stabilized by a strongly bound water molecule and favorable pi-pi interactions with aromatic residues in the cavity); Arabidopsis thaliana [Hofmann 2006]
- (9Z)-(13S)-12,13-epoxyoctadeca-9,11,15-trienoate = (15Z)-12-oxophyto-10,15-dienoate (the transition state with a pentadienyl carbocation and an oxyanion is stabilized by a strongly bound water molecule and favorable pi-pi interactions with aromatic residues in the cavity. Stereoselectivity results from steric restrictions to the necessary substrate isomerizations imposed by the protein environment); Arabidopsis thaliana [Schaller 2008]

Natural substrates and products:
- allene oxides formed by the action of EC 4.2.1.92 are converted into cyclopentanone derivatives; Glycine max [Simpson 1995]
- enzyme of a branch leading specifically from (13S)-hydroperoxy-(9Z,11E,15Z)-octatrienoic acid to 12-oxo-phytodienoic acid, the precursor of jasmonic acid; Glycine max [Simpson 1995]
- enzyme plays an essential role in formation of jasmonic acid induced by theobroxide; Ipomoea nil [Kong 2005]
- role for jasmonic acid in the transfer of the assimilate to seeds; Glycine max [Simpson 1995]
- the plant contains two isozymes, PpAOC1 and PpAOC2, with different substrate specificities for C18- and C20-derived substrates, respectively. Comparison of complex structures of the C18 substrate analogue with in silico modeling of the C20 substrate analogue bound to the enzyme allows identification of the three major molecular determinants responsible for the different substrate specificities, i.e. larger active site diameter, an elongated cavity of PpAOC2, and two nonidentical residues at the entrance of the active site; Physcomitrium patens [Neumann 2012]
- (9Z)-(13S)-12,13-epoxyoctadeca-9,11,15-trienoate -> (15Z)-12-oxophyto-10,15-dienoate; Oryza sativa, Artemisia annua, Camellia sinensis, Arabidopsis thaliana, Arachis hypogaea, Gossypium barbadense, Gossypium raimondii, Gossypium hirsutum, Gossypium herbaceum, Marchantia polymorpha, Triticum aestivum, Solanum lycopersicum, Lotus japonicus, Panicum miliaceum, Sorghum bicolor, Hordeum vulgare, Sorghum bicolor subsp. drummondii, Avena sativa, Oryza sativa Japonica Group [Riemann 2013, Lu 2014, Wang 2016, Naor 2018, Liu 2015, Wang 2014, Yamamoto 2015, Fang 2016, Zhao 2014, Koeduka 2015, otto 2016, Zdyb 2018, Grechkin 2018, Yoeun 2018]
- (9Z)-(13S)-12,13-epoxyoctadeca-9,11,15-trienoate -> (15Z)-12-oxophyto-10,15-dienoate (enzyme catalyzes a late step in the jasmonic acid biosynthetic pathway); Oryza sativa [Yara 2008]
- (9Z,13S,15Z)-12,13-epoxy-9,11,15-octadecatrienoic acid -> (9S,13S)-12-oxo-phytodienoic acid; Physcomitrium patens [Stumpe 2010]
- (9Z,13S,15Z)-12,13-epoxyoctadeca-9,11,15-trienoate -> (9S,13S,15Z)-12-oxophyto-10,15-dienoate; Jatropha curcas, Ipomoea nil [Liu 2010, Kong 2009]

Substrates and products:
- all Arabidopsis allene oxide cyclase isoforms may contribute to jasmonate biosynthesis; Arabidopsis thaliana [Schaller 2008]
- substrate specificity of isozyme AOC2, overview; Physcomitrium patens [Neumann 2012]
- substrate specificity of wild-type and mutant isozymes AOC1, overview. The substrate dihydro analogue cis-12,13S-epoxy-9Z,15Z-octadecadienoic acid does not cyclize in the presence of PpAOC1, but when bound to the enzyme, it undergoes isomerization into the corresponding trans-epoxide. AOc1 shows no activity with 20:4(n-6)-derived (12S)-hydroperoxy eicosatetraenoic acid; Physcomitrium patens [Neumann 2012]
- (12,13S)-epoxy-(9Z,11,15Z)-octadecatrienoic acid -> (9S,13S)-12-oxo-(10,15Z)-phytodienoic acid; Zea mays, Glycine max, Spinacia oleracea, Solanum tuberosum, Solanum lycopersicum, Cucumis sativus, Lactuca sativa, Brassica oleracea, Solanum melongena, Cucurbita pepo, Allium cepa [Hamberg 1988, Simpson 1995, Hamberg 1990]
- (12,13S)-epoxy-(9Z,11E,15Z)-octadecatrienoic acid -> 12-oxo-phytodienoic acid; Physcomitrium patens [Hashimoto 2011]
- (12S)-hydroperoxy eicosatetraenoic acid -> 11-oxoprostatrienoic acid (20:4(n-6)-derived (12S)-hydroperoxy eicosatetraenoic acid); Physcomitrium patens [Neumann 2012]
- (12Z)-9,10-epoxy-10,12-octadecadienoic acid -> rac-cis-10-oxo-11-phytoenoic acid (CYP74C3 catalyzes the synthesis, hydrolysis and cyclization of allene oxide; product: in addition, formation of some alpha-ketol); Solanum lycopersicum [Grechkin 2008]
- (5Z,8Z,10Z)-10-[3-[(2Z)-oct-2-en-1-yl]oxiran-2-ylidene]deca-5,8-dienoic acid -> (5Z,14Z)-11-oxoprosta-5,9,14-trien-1-oic acid (substrate for isoenzyme PpAOC2); Physcomitrium patens [Stumpe 2010]
- (9S,10E,12Z)-9-hydroperoxy-10,12-octadecadienoic acid -> ?; Panicum miliaceum, Sorghum bicolor, Oryza sativa, Triticum aestivum, Hordeum vulgare, Sorghum bicolor subsp. drummondii, Avena sativa [Grechkin 2018]
- (9Z)-(13S)-12,13-epoxyoctadeca-9,11,15-trienoate -> (15Z)-12-oxophyto-10,15-dienoate; Physcomitrium patens [Neumann 2012]
- (9Z,11E)-11-[(3S)-3-[(2Z)-pent-2-en-1-yl]oxiran-2-ylidene]undec-9-enoic acid -> 8-[(1R,5S)-4-oxo-5-[(2Z)-pent-2-en-1-yl]cyclopent-2-en-1-yl]octanoic acid (product: i.e. cis-(+)-OPDA); Physcomitrium patens [Stumpe 2010]
- (9Z,11E,13S)-13-hydroperoxy-9,11-octadecadienoic acid -> ?; Panicum miliaceum, Sorghum bicolor, Oryza sativa, Triticum aestivum, Hordeum vulgare, Sorghum bicolor subsp. drummondii, Avena sativa [Grechkin 2018]
- 13(S)-hydroperoxy-9(Z),11(E),15(Z)-octadecatrienoic acid -> cis-(+)-12-oxophytodienoic acid (product: 93.9% of cis-(+)-12-oxophytodienoic acid); Arabidopsis thaliana [Schaller 2008]
- 13(S)-hydroperoxy-9(Z),11(E),15(Z)-octadecatrienoic acid -> cis-(+)-12-oxophytodienoic acid (product: 94.1% of cis-(+)-12-oxophytodienoic acid); Arabidopsis thaliana [Schaller 2008]
- 13(S)-hydroperoxy-9(Z),11(E),15(Z)-octadecatrienoic acid -> cis-(+)-12-oxophytodienoic acid (product: isoform AOC1, 91.3% of cis-(+)-12-oxophytodienoic acid); Arabidopsis thaliana [Schaller 2008]
- 13(S)-hydroperoxy-9(Z),11(E),15(Z)-octadecatrienoic acid -> cis-(+)-12-oxophytodienoic acid (product: isoforms AOC2, 93.6%of cis-(+)-12-oxophytodienoic acid); Arabidopsis thaliana [Schaller 2008]

Cofactors:
- heme; Physcomitrium patens, Artemisia annua [Neumann 2012, Lu 2014]

Metals and ions:
- wounding results in increased expression; Camptotheca acuminata [Pi 2008]
- Cu2+ (significantly enhances expression); Camptotheca acuminata [Pi 2008]

Activators (+):
- mRNA expression is induced by salt stress and low temperature, 300 mM NaCl, 4°C; Jatropha curcas [Liu 2010]
- jasmonic acid (induction of enzyme expression); Solanum tuberosum [Cenzano 2007]
- theobroxide; Ipomoea nil [Kong 2009]

Inhibitors (-):
- (+/-)-cis-12,13-epoxy-(9Z)-octadecenoic acid; Zea mays [Hamberg 1990]
- (+/-)-cis-9,10-Epoxy-(12Z)-octadecenoic acid (little effect); Zea mays [Hamberg 1990]
- cis-12,13-Epoxy-(9Z,15Z)-octadecadienoic acid; Zea mays [Hamberg 1990]
- vernolic acid (substrate analogue, competitive); Arabidopsis thaliana [Hofmann 2006]

Specific activity:
- jasmonic acid deficiency in AOC-interfering RNA plants does not influence resistance to Magnaporthe grisea or the pathogenesis-related gene expressions in these plants; Oryza sativa [Yara 2008]

Function:
- comparison of active site structures of isozymes AOC1 and AOC2 and structure-function relationship, detailed overview; Physcomitrium patens [Neumann 2012]
- contents of artemisinin, dihydroartemisinic acid and artemisinic acid, as well as jasmonate levels and expression levels of farnesyl diphosphate synthase, cytochrome P450 dependent hydroxylase, and double bond reductase 2, are increased significantly in AaAOC overexpression Artemisia annua plants; Artemisia annua [Lu 2014]
- structural changes of the catalytic center lead to an open and closed conformation of PpAOC2. Comparison of active site structures of isozymes AOC1 and AOC2 and structure-function relationship, detailed overview; Physcomitrium patens [Neumann 2012]
- malfunction (12-oxophytodienoic acid-deficient rice allene oxide cyclase mutants show an increased tolerance to salt stress); Oryza sativa [Hazman 2015]
- malfunction (deletion mutants of AOC1 and AOC2 show reduced fertility, aberrant sporophyte morphology and interrupted sporogenesis); Physcomitrium patens [Stumpe 2010]
- malfunction (loss-of-function of isoform AOC3 renders plants more susceptible to nematode Meloidogyne javanica infection); Arabidopsis thaliana [Naor 2018]
- malfunction (two photomorphogenic mutants of rice, coleoptile photomorphogenesis 2 (cpm2) and hebiba, are defective in the gene encoding allene oxide cyclase, phenotypes, overview. Both mutants are more susceptible than wild-type to an incompatible strain of Magnaporthe oryzae in such a way that hyphal growth is enhanced in mutant tissues. Blast-induced accumulation of phytoalexins, especially that of the flavonoid sakuranetin, is severely impaired in cpm2 and hebiba); Oryza sativa [Riemann 2013]
- metabolism (allene oxide cyclase is a key enzyme in jasmonates biosynthetic pathway); Jatropha curcas [Liu 2010]
- metabolism (allene oxide cyclase is the most important enzyme for the jasmonic acid biosynthesis); Ipomoea nil [Kong 2009]
- metabolism (isoforms AOC1 and AOC2 are key enzymes in the formation of jasmonic acid and its precursor (9S,13S)-12-oxo-phytodienoic acid); Physcomitrium patens [Stumpe 2010]
- metabolism (key enzyme of the jasmonate biosynthetic pathway catalysing the formation of (9S,13S)-12-oxo-phytodienoic acid and establishes the stereochemical configuration of naturally occurring jasmonate. Spontaneous hydrolysis of the allene oxide also yields (9S,13S)-12-oxo-phytodienoic acid, although in its racemic form); Artemisia annua [Lu 2014]
- metabolism (the enzyme is involved in the biosynthesis of jasmonic acid and related compounds); Oryza sativa [Riemann 2013]
- metabolism (the first specific step in the biosynthesis of the cyclopentanone class of oxylipins is catalyzed by allene oxide cyclase that forms cis(+)-12-oxo-phytodienoic acid. After reduction of the cyclopentenone by cis(+)-12-oxo-phytodienoic acid reductase isoform 3, the octanoic or hexanoic side chain is shortened by beta-oxidation cycles, pathway overview); Physcomitrium patens [Neumann 2012]
- physiological function (enzyme overexpression leads to an enhanced level of tolerance to salinity and increased jasmonic acid accumulation in wounded leaves); Triticum aestivum [Zhao 2014]
- physiological function (the enzyme can regulate the synthesis of rice phenolic acids and thus allelopathic inhibition on barnyardgrass); Oryza sativa [Fang 2016]
- physiological function (the enzyme is a signaling molecule regulating growth and the response to wounding in the liverwort Marchantia polymorpha); Marchantia polymorpha [Yamamoto 2015]
- physiological function (the enzyme plays an important role in increasing the expression of transcription factors (MYB2 and ONAC045) and functional genes (DREB1F and LEA3) in transgenic rice under salt stress as well as improve stress tolerance through the accumulation of compatible solutes (proline and soluble sugar)); Arachis hypogaea [Liu 2015]
- physiological function (the rice allene oxide cyclase functions in defence against blast fungus Magnaporthe oryzae through the pathway of jasmonate production); Oryza sativa [Riemann 2013]

Expression:
- up-regulated (enzyme expression is induced by abscisic acid, methyl jasmonic acid, salicylic acid, cold stresses, polyethylene glycol, and salinity, particularly by high salinity (120 mM NaCl)); Arachis hypogaea [Liu 2015]
- up-regulated (enzyme expression is induced by wounding and (15Z)-12-oxophyto-10,15-dienoate treatment); Marchantia polymorpha [Yamamoto 2015]
- up-regulated (in wheat plants stressed with either NaCl or polyethylene glycerol , isoform AOC1 transcript abundance rises by, respectively, about 15 and 8fold); Triticum aestivum [Zhao 2014]
- up-regulated (isoform AOC3 is highly induced during nematode Meloidogyne javanica infection); Arabidopsis thaliana [Naor 2018]
- up-regulated (the enzyme expression under salicylic acid and wounding treatments is up-regulated. The mRNA expression of the enzyme can be induced by tea geometrids and tea green leafhoppers); Camellia sinensis [Wang 2016]

Localisation:
- chloroplast; Arabidopsis thaliana, Ipomoea nil, Physcomitrium patens, Marchantia polymorpha, Oryza sativa Japonica Group [Schaller 2008, Kong 2009, Stumpe 2010, Hashimoto 2011, Yamamoto 2015, otto 2016, Yoeun 2018]
- chloroplast (all enzymes of the lipoxygenase pathway differentially localize within chloroplasts. Allene oxide cyclase is weakly associated with the thylakoid membrane and also detected in the stroma); Solanum tuberosum [Farmaki 2007]
- soluble; Zea mays, Spinacia oleracea, Solanum tuberosum, Solanum lycopersicum, Cucumis sativus, Lactuca sativa, Brassica oleracea, Solanum melongena, Cucurbita pepo, Allium cepa [Hamberg 1988, Hamberg 1990]

Source tissue:
- constitutive expression in all organs tested; Camptotheca acuminata [Pi 2008]
- ubiquitous expression, expression pattern analysis, overview; Artemisia annua [Lu 2014]
- alabastrum (highest mRNA expression); Artemisia annua [Lu 2011]
- bulb; Allium cepa [Hamberg 1990]
- cotyledon (very low activity); Glycine max [Simpson 1995]
- embryonic axis (embryo, very low activity); Glycine max [Simpson 1995]
- endosperm; Jatropha curcas [Liu 2010]
- epidermal cell (allene oxide cyclase is present in epidermal, cortical and pith parenchymic cells showing the highest levels in vascular tissues surrounding cells); Solanum tuberosum [Cenzano 2007]
- flower; Jatropha curcas, Arachis hypogaea, Lotus japonicus [Liu 2010, Liu 2015, Zdyb 2018]
- flower bud; Artemisia annua [Lu 2014]
- fruit; Solanum lycopersicum, Cucumis sativus, Solanum melongena, Cucurbita pepo [Hamberg 1990]
- gametophore; Physcomitrium patens [Hashimoto 2011]
- gynophore; Arachis hypogaea [Liu 2015]
- leaf; Glycine max, Spinacia oleracea, Zea mays, Lactuca sativa, Brassica oleracea, Ipomoea nil, Artemisia annua, Arachis hypogaea, Oryza sativa Japonica Group [Simpson 1995, Hamberg 1990, Kong 2009, Lu 2011, Lu 2014, Liu 2015, Yoeun 2018]
- leaf (highest expression); Camptotheca acuminata [Pi 2008]
- leaf (highest expression level); Jatropha curcas [Liu 2010]
- leaf (induction by jasmonates, octadecanoids and abscisic acid or during stress); Hordeum vulgare [Maucher 2004]
- parenchymal cell (allene oxide cyclase is present in epidermal, cortical and pith parenchymic cells showing the highest levels in vascular tissues surrounding cells); Solanum tuberosum [Cenzano 2007]
- protonema; Physcomitrium patens [Hashimoto 2011]
- root; Jatropha curcas, Artemisia annua, Arabidopsis thaliana, Panicum miliaceum, Sorghum bicolor, Oryza sativa, Triticum aestivum, Hordeum vulgare, Sorghum bicolor subsp. drummondii, Avena sativa [Liu 2010, Lu 2011, Lu 2014, Naor 2018, Grechkin 2018]
- root (abundantly in parts of the root and tip); Hordeum vulgare [Maucher 2004]
- root (highest expression); Arachis hypogaea [Liu 2015]
- root nodule; Lotus japonicus [Zdyb 2018]
- seed (lowest expression level); Jatropha curcas [Liu 2010]
- seed coat (green fruit, 38 days post anthesis, hila plus testae); Glycine max [Simpson 1995]
- seedling; Triticum aestivum [Zhao 2014]
- stem; Jatropha curcas, Artemisia annua, Arachis hypogaea [Liu 2010, Lu 2011, Lu 2014, Liu 2015]
- stem cortex (allene oxide cyclase is present in epidermal, cortical and pith parenchymic cells showing the highest levels in vascular tissues surrounding cells); Solanum tuberosum [Cenzano 2007]
- stolon (developing stolon, allene oxide cyclase and lipoxygenase are clearly detectable and levels do not change during development. Jasmonic acid treatment for 24 h increases protein levels of both enzymes. Both are present in the apex and along the stolon axis. Allene oxide cyclase is present in epidermal, cortical and pith parenchymic cells showing the highest levels in vascular tissues surrounding cells); Solanum tuberosum [Cenzano 2007]
- tuber; Solanum tuberosum [Hamberg 1990]
- vascular bundle; Ipomoea nil [Kong 2009]
- vascular tissue (allene oxide cyclase is present in epidermal, cortical and pith parenchymic cells showing the highest levels in vascular tissues surrounding cells); Solanum tuberosum [Cenzano 2007]

Post-translational modification:
- contains a putative chloroplast targeting sequence; Hordeum vulgare [Maucher 2004]

Variants:
- generation of a jasmonic acid-deficient rice line by suppression of allene oxide cyclase using RNAi. The level of resistance to Magnaporthe grisea infection is equal to wild-type and to a strain lacking 12-oxo-phytodienoic acid reductase; Oryza sativa [Yara 2008]
- transgenic tobacco expressing Campotheca acuminata allene oxide cyclase displays higher chlorophyll content under salt stress than wild plants and is more resistant to low temperature. Expression of a 5'-truncated Campotheca acuminata allene oxide cyclase in Escherichia coli results in cells that can grow on agar plates containing 400 mM NaCl; Camptotheca acuminata [Pi 2009]
- two photomorphogenic mutants of rice, coleoptile photomorphogenesis 2 (cpm2) and hebiba, are defective in the gene encoding allene oxide cyclase (OsAOC), map-based cloning and complementation assays, overview; Oryza sativa [Riemann 2013]
- A287G (the variant is highly specific towards 9-HPOT); Cucumis sativus [Toporkova 2018]
- C71A (97.7% of wild-type activity, 94.1% yield of cis-(+)-12-oxophytodienoic acid); Arabidopsis thaliana [Schaller 2008]
- C71S (97.1% of wild-type activity, 93.9% yield of cis-(+)-12-oxophytodienoic acid); Arabidopsis thaliana [Schaller 2008]
- C71Y (33.3% of wild-type activity, 67.4% yield of cis-(+)-12-oxophytodienoic acid); Arabidopsis thaliana [Schaller 2008]
- E23A (29% of wild-type activity, 57.6% yield of cis-(+)-12-oxophytodienoic acid); Arabidopsis thaliana [Schaller 2008]
- E23A (complete loss of activity); Arabidopsis thaliana [Schaller 2008]
- F140V (site-directed mutagenesis, the mutant variant is active with the 13-hydroperoxy octadecatrienoic acid-derived allene oxide, but inactive with 20:4(n-6)-derived (12S)-hydroperoxy eicosatetraenoic acid and (12S)-hydroperoxy eicosatetraenoic acid-derived allene oxide); Physcomitrium patens [Neumann 2012]
- F29I/F140V (site-directed mutagenesis, the mutant variant is active with the 13-hydroperoxy octadecatrienoic acid-derived allene oxide, but inactive with 20:4(n-6)-derived (12S)-hydroperoxy eicosatetraenoic acid and (12S)-hydroperoxy eicosatetraenoic acid-derived allene oxide); Physcomitrium patens [Neumann 2012]
- F43Y (90.4% of wild-type activity, 93.5% yield of cis-(+)-12-oxophytodienoic acid); Arabidopsis thaliana [Schaller 2008]
- F51A (128.4% of wild-type activity, 94.7% yield of cis-(+)-12-oxophytodienoic acid); Arabidopsis thaliana [Schaller 2008]
- F85A (54.7% of wild-type activity, 71.7% yield of cis-(+)-12-oxophytodienoic acid); Arabidopsis thaliana [Schaller 2008]
- F85L (79.6% of wild-type activity, 87.7% yield of cis-(+)-12-oxophytodienoic acid); Arabidopsis thaliana [Schaller 2008]
- K152A/E80A (the mutant shows strongly reduced activity compared to the wild type enzyme); Arabidopsis thaliana [otto 2016]
- K152A/E80A/L53S (the mutant shows strongly reduced activity compared to the wild type enzyme); Arabidopsis thaliana [otto 2016]
- L27R (101.3% of wild-type activity, 92.8% yield of cis-(+)-12-oxophytodienoic acid); Arabidopsis thaliana [Schaller 2008]
- L53S (the mutant shows strongly reduced activity compared to the wild type enzyme); Arabidopsis thaliana [otto 2016]
- L93F/G283A (the mutant exhibits higher turnover rates than those of the wild type enzyme with all hydroperoxide substrates tested); Cucumis sativus [Toporkova 2018]
- L97F (the mutant converts 9-HPOD into the alpha-ketol, 9-oxononanoic acid and 9,10-epoxy-11-hydroxy-12-octadecenoic acid at a ratio 28:14:58. No allene oxide synthase products are detected after incubations of 9-HPOT, 13-HPOD and 13-HPOT); Medicago truncatula [Toporkova 2018]
- L98F/A287G (the mutant exhibits higher turnover rates than those of the wild type enzyme with all hydroperoxide substrates tested); Cucumis sativus [Toporkova 2018]
- N25L (38.6% of wild-type activity, 63.4% yield of cis-(+)-12-oxophytodienoic acid); Arabidopsis thaliana [Schaller 2008]
- N53L (248% of wild-type activity, 83.4% yield of cis-(+)-12-oxophytodienoic acid); Arabidopsis thaliana [Schaller 2008]
- P32V (61% of wild-type activity, 57.1% yield of cis-(+)-12-oxophytodienoic acid); Arabidopsis thaliana [Schaller 2008]
- S31A (75.8% of wild-type activity, 71.8% yield of cis-(+)-12-oxophytodienoic acid); Arabidopsis thaliana [Schaller 2008]
- S31A/N53L (93.6% of wild-type activity, 84.9% yield of cis-(+)-12-oxophytodienoic acid); Arabidopsis thaliana [Schaller 2008]
- V49F (130.4% of wild-type activity, 93.0% yield of cis-(+)-12-oxophytodienoic acid); Arabidopsis thaliana [Schaller 2008]

References:
[Hamberg 1988] Hamberg, M. Biosynthesis of 12-oxo-10,15(Z)-phytodienoic acid: identification of an allene oxide cyclase (1988), Biochem. Biophys. Res. Commun., 156, 543-550.
[Simpson 1995] Simpson, T.D.; Gardner, H.W. Allene oxide synthase and allene oxide cyclase, enzymes of the jasmonic acid pathway, localized in Glycine max tissues (1995), Plant Physiol., 108, 199-202.
[Hamberg 1990] Hamberg, M.; Fahlstadius, P. Allene oxide cyclase: a new enzyme in plant metabolism (1990), Arch. Biochem. Biophys., 276, 518-526.
[Kong 2005] Kong, F.; Abe, J.; Takahashi, K.; Matsuura, H.; Yoshihara, T.; Nabeta, K. Allene oxide cyclase is essential for theobroxide-induced jasmonic acid biosynthesis in Pharbitis nil (2005), Biochem. Biophys. Res. Commun., 336, 1150-1156.
[Maucher 2004] Maucher, H.; Stenzel, I.; Miersch, O.; Stein, N.; Prasad, M.; Zierold, U.; Schweizer, P.; et al. The allene oxide cyclase of barley (Hordeum vulgare L.) - cloning and organ-specific expression (2004), Phytochemistry, 65, 801-811.
[Miersch 2004] Miersch, O.; Weichert, H.; Stenzel, I.; Hause, B.; Maucher, H.; Feussner, I.; Wasternack, C. Constitutive overexpression of allene oxide cyclase in tomato (Lycopersicon esculentum cv. Lukullus) elevates levels of some jasmonates and octadecanoids in flower organs but not in leaves (2004), Phytochemistry, 65, 847-856.
[Farmaki 2007] Farmaki, T.; Sanmartin, M.; Jimenez, P.; Paneque, M.; Sanz, C.; Vancanneyt, G.; Leon, J.; Sanchez-Serrano, J. Differential distribution of the lipoxygenase pathway (2007), J. Exp. Bot., 58, 555-568.
[Cenzano 2007] Cenzano, A.; Abdala, G.; Hause, B. Cytochemical immuno-localization of allene oxide cyclase, a jasmonic acid biosynthetic enzyme, in developing potato stolons (2007), J. Plant Physiol., 164, 1449-1456.
[Hofmann 2006] Hofmann, E.; Zerbe, P.; Schaller, F. The crystal structure of Arabidopsis thaliana allene oxide cyclase: insights into the oxylipin cyclization reaction (2006), Plant Cell, 18, 3201-3217.
[Yara 2008] Yara, A.; Yaeno, T.; Hasegawa, M.; Seto, H.; Seo, S.; Kusumi, K.; Iba, K. Resistance to Magnaporthe grisea in transgenic rice with suppressed expression of genes encoding allene oxide cyclase and phytodienoic acid reductase (2008), Biochem. Biophys. Res. Commun., 376, 460-465.
[Pi 2008] Pi, Y.; Liao, Z.; Jiang, K.; Huang, B.; Deng, Z.; Zhao, D.; Zeng, H.; Sun, X.; Tang, K. Molecular cloning, characterization and expression of a jasmonate biosynthetic pathway gene encoding allene oxide cyclase from Camptotheca acuminata (2008), Biosci. Rep., 28, 349-355.
[Grechkin 2008] Grechkin, A.N.; Mukhtarova, L.S.; Latypova, L.R.; Gogolev, Y.; Toporkova, Y.Y.; Hamberg, M. Tomato CYP74C3 is a multifunctional enzyme not only synthesizing allene oxide but also catalyzing its hydrolysis and cyclization (2008), ChemBioChem, 9, 2498-2505.
[Schaller 2008] Schaller, F.; Zerbe, P.; Reinbothe, S.; Reinbothe, C.; Hofmann, E.; Pollmann, S. The allene oxide cyclase family of Arabidopsis thaliana: localization and cyclization (2008), FEBS J., 275, 2428-2441.
[Pi 2009] Pi, Y.; Jiang, K.; Cao, Y.; Wang, Q.; Huang, Z.; Li, L.; Hu, L.; Li, W.; Sun, X.; Tang, K. Allene oxide cyclase from Camptotheca acuminata improves tolerance against low temperature and salt stress in tobacco and bacteria (2009), Mol. Biotechnol., 41, 115-122.
[Liu 2010] Liu, B.; Wang, W.; Gao, J.; Chen, F.; Wang, S.; Xu, Y.; Tang, L.; Jia, Y. Molecular cloning and characterization of a jasmonate biosynthetic pathway gene for allene oxide cyclase from Jatropha curcas (2010), Acta Physiol. Plant., 32, 531-539.
[Kong 2009] Kong, F.J.; Li, Y.; Abe, J.; Liu, B.; Schaller, F.; Piotrowski, M.; Otagaki, S.; Takahashi, K.; Matsuura, H.; Yoshihara, T.; Nabeta, K. Expression of allene oxide cyclase from Pharbitis nil upon theobroxide treatment (2009), Biosci. Biotechnol. Biochem., 73, 1007-1013.
[Cho 2011] Cho, K.B.; Lai, W.; Hamberg, M.; Raman, C.S.; Shaik, S. The reaction mechanism of allene oxide synthase: interplay of theoretical QM/MM calculations and experimental investigations (2011), Arch. Biochem. Biophys., 507, 14-25.
[Stumpe 2010] Stumpe, M.; Goebel, C.; Faltin, B.; Beike, A.K.; Hause, B.; Himmelsbach, K.; Bode, J.; Kramell, R.; Wasternack, C.; Frank, W.; Reski, R.; Feussner, I. The moss Physcomitrella patens contains cyclopentenones but no jasmonates: mutations in allene oxide cyclase lead to reduced fertility and altered sporophyte morphology (2010), New Phytol., 188, 740-749.
[Hashimoto 2011] Hashimoto, T.; Takahashi, K.; Sato, M.; Bandara, P.; Nabeta, K. Cloning and characterization of an allene oxide cyclase, PpAOC3, in Physcomitrella patens (2011), Plant Growth Regul., 65, 239.
[Lu 2011] Lu, X.; Lin, X.; Shen, Q.; Zhang, F.; Wang, Y.; Chen, Y.; Wang, T.; Wu, S.; Tang, K. Characterization of the jasmonate biosynthetic gene allene oxide cyclase in Artemisia annua L., source of the antimalarial drug artemisinin (2011), Plant Mol. Biol. Rep., 29, 489-497.
[Riemann 2013] Riemann, M.; Haga, K.; Shimizu, T.; Okada, K.; Ando, S.; Mochizuki, S.; Nishizawa, Y.; Yamanouchi, U.; Nick, P.; Yano, M.; Minami, E.; Takano, M.; Yamane, H.; Iino, M. Identification of rice allene oxide cyclase mutants and the function of jasmonate for defence against Magnaporthe oryzae (2013), Plant J., 74, 226-238.
[Neumann 2012] Neumann, P.; Brodhun, F.; Sauer, K.; Herrfurth, C.; Hamberg, M.; Brinkmann, J.; Scholz, J.; Dickmanns, A.; Feussner, I.; Ficner, R. Crystal structures of Physcomitrella patens AOC1 and AOC2: insights into the enzyme mechanism and differences in substrate specificity (2012), Plant Physiol., 160, 1251-1266.
[Lu 2014] Lu, X.; Zhang, F.; Shen, Q.; Jiang, W.; Pan, Q.; Lv, Z.; Yan, T.; Fu, X.; Wang, Y.; Qian, H.; Tang, K. Overexpression of allene oxide cyclase improves the biosynthesis of artemisinin in Artemisia annua L (2014), PLoS ONE, 9, e91741.
[Wang 2016] Wang, M.; Ma, Q.; Han, B.; Li, X. Molecular cloning and expression of a jasmonate biosynthetic gene allene oxide cyclase from Camellia sinensis (2016), Can. J. Plant Sci., 96, 109-116 .
[Naor 2018] Naor, N.; Gurung, F.; Ozalvo, R.; Bucki, P.; Sanadhya, P.; Miyara, S. Tight regulation of allene oxide synthase (AOS) and allene oxide cyclase-3 (AOC3) promote Arabidopsis susceptibility to the root-knot nematode Meloidogyne javanica (2018), Eur. J. Plant Pathol., 150, 149-165 .
[Liu 2015] Liu, H.H.; Wang, Y.G.; Wang, S.P.; Li, H.J. Cloning and characterization of peanut allene oxide cyclase gene involved in salt-stressed responses (2015), Genet. Mol. Res., 14, 2331-2340 .
[Hazman 2015] Hazman, M.; Hause, B.; Eiche, E.; Nick, P.; Riemann, M. Increased tolerance to salt stress in OPDA-deficient rice allene oxide cyclase mutants is linked to an increased ROS-scavenging activity (2015), J. Exp. Bot., 66, 3339-3352 .
[Wang 2014] Wang, L.; Zhu, Y.; Tong, X.; Hu, W.; Cai, C.; Guo, W. Molecular cloning and characterization of an allene oxide cyclase gene associated with fiber strength in cotton (2014), J. Integr. Agric., 13, 2113-2121 .
[Yamamoto 2015] Yamamoto, Y.; Ohshika, J.; Takahashi, T.; Ishizaki, K.; Kohchi, T.; Matusuura, H.; Takahashi, K. Functional analysis of allene oxide cyclase, MpAOC, in the liverwort Marchantia polymorpha (2015), Phytochemistry, 116, 48-56 .
[Fang 2016] Fang, C.; Yu, Y.; Chen, W.; Jian, X.; Wang, Q.; Zheng, H.; Lin, W. Role of allene oxide cyclase in the regulation of rice phenolic acids synthesis and allelopathic inhibition on barnyardgrass (2016), Plant Growth Regul., 79, 265-273 .
[Zhao 2014] Zhao, Y.; Dong, W.; Zhang, N.; Ai, X.; Wang, M.; Huang, Z.; Xiao, L.; Xia, G. A wheat allene oxide cyclase gene enhances salinity tolerance via jasmonate signaling (2014), Plant Physiol., 164, 1068-1076 .
[Koeduka 2015] Koeduka, T.; Ishizaki, K.; Mwenda, C.M.; Hori, K.; Sasaki-Sekimoto, Y.; Ohta, H.; Kohchi, T.; Matsui, K. Biochemical characterization of allene oxide synthases from the liverwort Marchantia polymorpha and green microalgae Klebsormidium flaccidum provides insight into the evolutionary divergence of the plant CYP74 family (2015), Planta, 242, 1175-1186 .
[otto 2016] otto, m.; naumann, c.; brandt, w.; wasternack, c.; hause, b. activity regulation by heteromerization of Arabidopsis allene oxide cyclase family members (2016), Plants (Basel), 5, pii: E3 .
[Zdyb 2018] Zdyb, A.; Salgado, M.G.; Demchenko, K.N.; Brenner, W.G.; Plaszczyca, M.; Stumpe, M.; Herrfurth, C.; Feussner, I.; Pawlowski, K. Allene oxide synthase, allene oxide cyclase and jasmonic acid levels in Lotus japonicus nodules (2018), PLoS ONE, 13, e0190884 .
[Toporkova 2018] Toporkova, Y.Y.; Gorina, S.S.; Bessolitsyna, E.K.; Smirnova, E.O.; Fatykhova, V.S.; Bruehlmann, F.; Ilyina, T.M.; Mukhtarova, L.S.; Grechkin, A.N. Double function hydroperoxide lyases/epoxyalcohol synthases (CYP74C) of higher plants identification and conversion into allene oxide synthases by site-directed mutagenesis (2018), Biochim. Biophys. Acta Mol. Cell Biol. Lipids, 1863, 369-378.
[Grechkin 2018] Grechkin, A.N.; Ogorodnikova, A.V.; Egorova, A.M.; Mukhitova, F.K.; Ilyina, T.M.; Khairutdinov, B.I. Allene oxide synthase pathway in cereal roots Detection of novel oxylipin graminoxins (2018), ChemistryOpen, 7, 336-343.
[Yoeun 2018] Yoeun, S.; Cho, K.; Han, O. Structural evidence for the substrate channeling of rice allene oxide cyclase in biologically analogous Nazarov reaction (2018), Front. Chem., 6, 500.